Hsp90 shelters aberrant neuronal proteins
Heat shock protein 90 in neurodegenerative diseases. Wenjie Luo, et al. Mol Neurodegener. 2010;5:24-24. PMC2896944, F3

Hsp90 shelters aberrant neuronal proteins. (A) Aberrant neuronal proteins regulated by Hsp90. To tolerate the accumulation of dysregulated processes and to allow the development of the disease phenotype, the functional stability of these aberrant processes likely requires a "buffering" mechanism, such as offered by Hsp90. These aberrant neuronal proteins activities develop Hsp90-dependency and promote disease progression. (B) Pharmacologic Hsp90 inhibition results in inactivation or degradation of Hsp90-regulated proteins, mainly by a proteasomal pathway.

Text mining of the figure suggests these Homo sapiens genes: LRRK2, PINK1, GSK3B, AR
